GID8 (SGD:S000004742)
Organism: Saccharomyces cerevisiae S288C
Type: Gene Ontology causal activity model

Annotated activities:
- GID8 acts in traversing start control point of mitotic cell cycle [mutant phenotype: PMID 15590836]
- GID8 has no recorded molecular function [no data found: GO_REF:0000015]
- GID8 acts in negative regulation of gluconeogenesis [mutant phenotype: PMID 12686616]
- GID8 acts in proteasome-mediated ubiquitin-dependent protein catabolic process [mutant phenotype: PMID 12686616]
Other statements:
- GID8 (located in cytoplasm) [high throughput direct assay: PMID 14562095]
- GID8 (located in nucleus) [high throughput direct assay: PMID 14562095]
- GID8 (part of GID complex) [direct assay: PMID 18508925]